beta-Alanine metabolism in Corynebacterium striatum
Subsystem of iCstr1115FB23 (BioModels MODEL2304270002), a genome-scale metabolic model of Corynebacterium striatum. It holds 3 reactions and 7 genes.

1. Aminobutyraldehyde dehydrogenase (ABUTD), EC 1.2.1.-, 1.2.1.19, 1.2.1.3
   4-Aminobutanal + H2O + Nicotinamide adenine dinucleotide -> 4-Aminobutanoate + 2 H+ + Nicotinamide adenine dinucleotide - reduced  (default)
   Genes: I6I72_RS07485 [I6I72_07485] or exaC [I6I72_08920]
   Rhea 19105, 19106; KEGG R02549; MetaNetX MNXR95191

2. Malonyl-CoA Decarboxylase cytoplasmic (MCD), EC 4.1.1.9
   H+ + Malonyl CoA -> Acetyl-CoA + CO2  (default)
   Genes: I6I72_RS08580 [I6I72_08580] and I6I72_RS03985 [I6I72_03985] and I6I72_RS04030 [I6I72_04030]
   Rhea 18781, 18782; KEGG R00233; MetaNetX MNXR101412

3. Pantothenate synthase (PANTS), EC 6.3.2.1
   Beta-Alanine + ATP + (R)-Pantoate -> AMP + H+ + (R)-Pantothenate + Diphosphate  (default)
   Genes: panC [I6I72_10550] or I6I72_RS09285 [I6I72_09285]
   Rhea 10912, 10913; KEGG R02473; MetaNetX MNXR102345

Genes: I6I72_RS07485, exaC, I6I72_RS08580, I6I72_RS03985, I6I72_RS04030, panC, I6I72_RS09285